Pathway: L-arginine biosynthesis
Organism: Acinetobacter baumannii (strain SDF)

Class: Amino-acid biosynthesis

Sub-pathway: L-arginine from L-ornithine and carbamoyl phosphate
Step 3 of 3: Argininosuccinate lyase, gene argH (ABSDF3271), UniProt B0VMC7, EC 4.3.2.1
  2-(N(omega)-L-arginino)succinate = fumarate + L-arginine [RHEA:24020]
  Location: Cytoplasm
  Evidence for the pathway: by sequence model

Sub-pathway: N(2)-acetyl-L-ornithine from L-glutamate
Step 2 of 4: Acetylglutamate kinase, gene argB (ABSDF2548), UniProt B0VTE3, EC 2.7.2.8
  N-acetyl-L-glutamate + ATP = N-acetyl-L-glutamyl 5-phosphate + ADP [RHEA:14629]
  Location: Cytoplasm
  Evidence for the pathway: by sequence model
Step 3 of 4: N-acetyl-gamma-glutamyl-phosphate reductase, gene argC (ABSDF2051), UniProt B0VQK3, EC 1.2.1.38
  N-acetyl-L-glutamate 5-semialdehyde + phosphate + NADP(+) = N-acetyl-L-glutamyl 5-phosphate + NADPH + H(+) [RHEA:21588]
  Location: Cytoplasm
  Function: Catalyzes the NADPH-dependent reduction of N-acetyl-5-glutamyl phosphate to yield N-acetyl-L-glutamate 5-semialdehyde.
  Evidence for the pathway: by sequence model
